Organism: Homo sapiens
Source: PhosphoSitePlus regulatory sites

Modified sites with a known effect (6):
- S158 phosphorylation: KKHRRRPsKKKRHWK | function: molecular association, regulation; activity, inhibited | process: transcription, induced | protein binding: BCDIN3 (disrupted); CHD-4 (disrupted) | other binding: RNA (disrupted) | note: promotes cystogenesis of kidney cells; inctivated ability to inhibit P-TEFb, increased levels of free P-TEFb in cells | PMID 22821562; 31183407
- Y271 phosphorylation: QRDFSETyERYHTES | domain HEXIM | function: molecular association, regulation; intracellular localization | process: transcription, inhibited; transcription, altered | protein binding: CCNT1 (disrupted); CDK9 (disrupted); CDK9 (induced); LARP7 (disrupted) | note: nuclear localization, inhibits proviral gene expression, inhibition of 7SK snRNP complex aassembly | PMID 15965233; 25900325
- Y274 phosphorylation: FSETYERyHTESLQN | domain HEXIM | function: molecular association, regulation; intracellular localization | process: transcription, inhibited | protein binding: CCNT1 (disrupted); CDK9 (disrupted); LARP7 (disrupted) | note: nuclear localization, inhibits proviral gene expression, inhibition of 7SK snRNP complex aassembly | PMID 25900325
- K284 ubiquitylation: ESLQNMSkQELIKEY | domain HEXIM | process: transcription, inhibited | PMID 19617712
- K289 ubiquitylation: MSKQELIkEYLELEK | domain HEXIM | process: transcription, inhibited | PMID 19617712
- K296 ubiquitylation: KEYLELEkCLSRMED | domain HEXIM | process: transcription, inhibited | PMID 19617712

Protein: HEXIM1 (HEXIM P-TEFb complex subunit 1)
Protein type: Motility/polarity/chemotaxis; Transcription factor
UniProt: O94992
